Pathway figure: Nrf2-mediated therapeutic effects of dietary flavones in different diseases
Paper: Nrf2-mediated therapeutic effects of dietary flavones in different diseases. Wenkai Huang, et al. Front Pharmacol. 2023;14:1240433. PMC10520786, F2
Candidate Homo sapiens genes, from OCR of the figure and alias matching: ENG, CUL3, KEAP1, SIRT1, FYN

Caption: Mechanisms that flavones regulate the Nrf2 signaling pathway, including intervening the binding between Nrf2 and Keap1 via PKC-mediated Nrf2 phosphorylation and P62-mediated Keap1 autophagic degradation; regulating Nrf2 nuclear translocation by various kinases like AMPK, MAPKs, Fyn; disturbing Nrf2 ubiquitination and degradation via sirt1 and PI3K/AKT/GSK3 axis. Besides, apigenin and luteolin can regulate Nrf2 expression through epigenetic alternation such as demethylation at the promoter region and histone acetylation.
